ModelSEED biochemistry: reactions without an EC number (Primary Database) (part 48 of 108)

21104 reactions.

alpha-L-Fucosyl-(1->2)-D-galactosyl-R + UDP-D-galactopyranose <=> UDP + H+ + alpha-D-galactosyl-(1,3)-[alpha-L-fucosyl-(1,2)]-D-galactoside
  14349, rxn48901; Rhea 14349, 14350, 14351, 14352
O2 + 2 H+ + 3alpha,7alpha,12alpha-Trihydroxycoprostane + 2 Reduced adrenodoxin <=> H2O + 5beta-Cholestane-3alpha,7alpha,12alpha,26-tetrol + 2 Oxidized adrenodoxin
  14373, rxn48902; Rhea 14373, 14374, 14375, 14376; not balanced as written (CPDFORMERROR)
UDP-N-acetylglucosamine + beta-D-Galactosyl-1,4-N-acetyl-D-glucosaminyl-glycoprotein <=> UDP + H+ + N-Acetyl-beta-D-glucosaminyl-1,3-beta-D-galactosyl-1,4-N-acetyl-D- glucosaminyl-R
  14389, rxn48903; Rhea 14389, 14390, 14391, 14392
2 S-Adenosyl-L-methionine + N-terminal L-alanyl-[cypemycin] <=> 2 S-Adenosyl-homocysteine + 3 H+ + N-terminal N,N-dimethyl-L-alanyl-[cypemycin]
  14393, rxn48904; Rhea 14393, 14394, 14395, 14396; not balanced as written (CPDFORMERROR)
ATP + 2 CTP + a tRNA precursor <=> 3 PPi + a tRNA with a 3' CCA end
  14433, rxn48906; Rhea 14433, 14434, 14435, 14436; not balanced as written (CPDFORMERROR)
Acetyl-CoA + gentamicin C <=> CoA + H+ + N(3)-acetylgentamycin C
  14441, rxn48907; Rhea 14441, 14442, 14443, 14444
H2O + a 1,2-diacyl-sn-glycero-3-phosphocholine <=> H+ + Choline + a 1,2-diacyl-sn-glycero-3-phosphate
  14445, rxn48908; Rhea 14445, 14446, 14447, 14448
NADP + chlorophyllide a <=> NADPH + H+ + 3,8-divinyl chlorophyllide a
  14449, rxn48909; Rhea 14449, 14450, 14451, 14452
H2O + Glyoxalate + Pentanoyl-CoA <=> CoA + H+ + 3-propylmalate
  14457, rxn48910; dG'0 -9.5 +/- 0.6 kcal/mol (eQuilibrator); Rhea 14457, 14458, 14459, 14460
NADP + Short-chain acyl-CoA <=> NADPH + H+ + Dehydroacyl-CoA
  14473, rxn48911; Rhea 14473, 14474, 14475, 14476
H+ + Short-chain acyl-CoA + oxidized [electron-transfer flavoprotein] <=> Dehydroacyl-CoA + Reduced electron-transferring flavoprotein
  14477, rxn48912; Rhea 14477, 14478, 14479, 14480, 17721, 17722; not balanced as written (CPDFORMERROR)
H2O + N(omega)-alpha-(ADP-D-ribosyl)-L-arginyl-[dinitrogen reductase] <=> ADPribose + L-arginyl-[dinitrogen reductase]
  14493, rxn48913; Rhea 14493, 14494, 14495, 14496; not balanced as written (CPDFORMERROR)
Pyridoxol + Sulfur-Acceptors <=> 2 H+ + Isopyridoxal + Donor-H2
  14497, rxn48914; Rhea 14497, 14498, 14499, 14500; not balanced as written (CI:2)
beta-Cyclopiazonate + Sulfur-Acceptors <=> 2 H+ + alpha-Cyclopiazonate + Donor-H2
  14525, rxn48915; Rhea 14525, 14526, 14527, 14528; not balanced as written (CI:2)
H+ + Malonyl-acyl-carrierprotein- + (11Z)-hexadecenoyl-[ACP] <=> CO2 + ACP + 3-oxo-(13Z)-octadecenoyl-[ACP]
  14565, rxn48916; Rhea 14565, 14566, 14567, 14568; not balanced as written (CPDFORMERROR)
3 O2 + 5 H+ + Gibberellin A12 + 4 reduced [2Fe-2S]-[ferredoxin] <=> 4 H2O + CO2 + gibberellin A9 + 4 oxidized [2Fe-2S]-[ferredoxin]
  14585, rxn48917; Rhea 14585, 14586, 14587, 14588; not balanced as written (CPDFORMERROR)
Choline + a CDP-1,2-diacyl-sn-glycerol <=> CMP + H+ + a 1,2-diacyl-sn-glycero-3-phosphocholine
  14597, rxn48918; Rhea 14597, 14598, 14599, 14600
3-phosphoadenylylsulfate + Thiol <=> Adenosine 3-5-bisphosphate + H+ + S-alkyl thiosulfate
  14637, rxn48919; Rhea 14637, 14638, 14639, 14640
dTDP-beta-L-mycarose + demethyllactenocin <=> H+ + dTDP + Demethylmacrocin
  14649, rxn48920; dG'0 -4.0 +/- 0.7 kcal/mol (eQuilibrator); Rhea 14649, 14650, 14651, 14652
H2O + a nucleoside 3',5'-cyclic phosphate <=> H+ + a nucleoside 5'-phosphate
  14653, rxn48921; Rhea 14653, 14654, 14655, 14656
O2 + 2 o-Aminophenol + Sulfur-Acceptors <=> 2 H2O + 2 H+ + Isophenoxazine + Donor-H2
  14681, rxn48923; Rhea 14681, 14682, 14683, 14684; not balanced as written (CI:2)
1-Alcohol + Sulfur-Acceptors <=> 2 H+ + Donor-H2 + an_aldehyde
  14685, rxn48924; Rhea 14685, 14686, 14687, 14688; not balanced as written (CI:2)
Sulfur-Acceptors + keto-L-sorbose <=> 2 H+ + 5-Dehydro-D-fructose + Donor-H2
  14713, rxn48925; Rhea 14713, 14714, 14715, 14716; not balanced as written (CI:2)
UDP-xylose + zeatin <=> UDP + H+ + O-beta-D-xylosylzeatin
  14721, rxn48926; dG'0 -3.8 +/- 0.5 kcal/mol (eQuilibrator); Rhea 14721, 14722, 14723, 14724
2 ATP + Reduced electron-transferring flavoprotein + 2 Cbi(II) <=> 3 H+ + 2 Triphosphate + 2 Adenosyl cobinamide + oxidized [electron-transfer flavoprotein]
  14725, rxn48927; Rhea 14725, 14726, 14727, 14728; not balanced as written (CPDFORMERROR)
O2 + 17alpha-Hydroxyprogesterone + reduced [NADPH--hemoprotein reductase] <=> H2O + Acetate + 2 H+ + Androstenedione + oxidized [NADPH--hemoprotein reductase]
  14753, rxn48928; Rhea 14753, 14754, 14755, 14756; not balanced as written (CPDFORMERROR)
L-Galactono-1,4-lactone + 2 Fe(III)-[cytochrome c] <=> L-Ascorbate + 3 H+ + 2 Fe(II)-[cytochrome c]
  14757, rxn48929; Rhea 14757, 14758, 14759, 14760; not balanced as written (CPDFORMERROR)
O2 + Renilla luciferin <=> CO2 + H+ + Oxidized Renilla luciferin + Sulfur-Acceptors
  14765, rxn48930; Rhea 14765, 14766, 14767, 14768; not balanced as written (MI:H:1/R:1|CI:1)
H2O + Nicotine + Sulfur-Acceptors <=> 2 H+ + (S)-6-Hydroxynicotine + Donor-H2
  14769, rxn48931; Rhea 14769, 14770, 14771, 14772; not balanced as written (CI:2)
UTP + RNA(N) <=> PPi + RNA(n)-3'-uridine ribonucleotide
  14785, rxn48932; Rhea 14785, 14786, 14787, 14788; not balanced as written (CPDFORMERROR)
UDP-N-acetylglucosamine + L-1-phosphatidyl-inositols <=> UDP + H+ + a 6-(N-acetyl-alpha-D-glucosaminyl)-1-phosphatidyl-1D-myo-inositol
  14789, rxn48933; Rhea 14789, 14790, 14791, 14792
ATP + D-Allose <=> ADP + H+ + D-allose 6-phosphate
  14805, rxn48934; dG'0 0.5 +/- 0.5 kcal/mol (eQuilibrator); Rhea 14805, 14806, 14807, 14808
beta-L-arabinopyranose <=> L-Ribulose
  14821, rxn48935; dG'0 1.0 +/- 0.3 kcal/mol (openTECR); MetaCyc ARABISOM-RXN; Rhea 14821, 14822, 14823, 14824
H2O + N-Acetyl-alpha-D-galactosaminyl-(1,3)-[alpha-L-fucosyl-(1,2)]-D- galactoside <=> Acetate + an alpha-D-galactosaminyl-(1->3)-[alpha-L-fucosyl-(1->2)]-beta-D-galactosyl derivative
  14869, rxn48936; Rhea 14869, 14870, 14871, 14872
H2O + N(omega)-(ADP-D-ribosyl)-L-arginyl-[protein] <=> ADPribose + L-Arginyl-protein
  14885, rxn48937; Rhea 14885, 14886, 14887, 14888; not balanced as written (CPDFORMERROR)
NADP + Gulonate <=> NADPH + H+ + D-Glucuronic acid
  14909, rxn48938; dG'0 6.9 +/- 0.3 kcal/mol (eQuilibrator); Rhea 14909, 14910, 14911, 14912
3 O2 + obtusifoliol + 3 reduced [NADPH--hemoprotein reductase] <=> 4 H2O + Formate + 4 H+ + delta8,14 -Sterol + 3 oxidized [NADPH--hemoprotein reductase]
  14917, rxn48939; Rhea 14917, 14918, 14919, 14920; not balanced as written (CPDFORMERROR)
H2O + N(6)-(4-O-phospho-D-erythrulosyl)-L-lysyl-[protein] <=> Phosphate + N(6)-(D-erythrulosyl)-L-lysyl-[protein]
  14933, rxn48940; Rhea 14933, 14934, 14935, 14936; not balanced as written (CPDFORMERROR)
O2 + 2 H+ + Antheraxanthin + 2 reduced [2Fe-2S]-[ferredoxin] <=> H2O + Violaxanthin + 2 oxidized [2Fe-2S]-[ferredoxin]
  14937, rxn48941; Rhea 14937, 14938, 14939, 14940; not balanced as written (CPDFORMERROR)
UDP-D-galactopyranose + a 1,2-diacyl-sn-glycerol <=> UDP + H+ + a 1,2-diacyl-3-O-(beta-D-galactosyl)-sn-glycerol
  14945, rxn48942; Rhea 14945, 14946, 14947, 14948
H2O + Cinchonic acid + Sulfur-Acceptors <=> 2 H+ + 2-Oxo-1,2-dihydroquinoline-4-carboxylate + Donor-H2
  14949, rxn48943; Rhea 14949, 14950, 14951, 14952; not balanced as written (CI:2)
H2O + Acyl phosphate <=> Phosphate + a carboxylate
  14965, rxn48944; Rhea 14965, 14966, 14967, 14968
2 NADPH + Acetyl-CoA + 2 H+ + Malonyl-CoA <=> 2 NADP + 2 CoA + CO2 + Carboxylic acid
  14993, rxn48945; Rhea 14993, 14994, 14995, 14996; not balanced as written (MI:C:-3/H:-6/R:1|CI:1)
O2 + 2-Oxoglutarate + gibberellin A1 => CO2 + Succinate + gibberellin A8
  15005, rxn48946; Rhea 15005, 15006, 15007, 15008
CoA + 4-O-feruloyl-D-quinate => Quinate + Feruloyl-CoA
  15021, rxn48947; Rhea 15021, 15022, 15023, 15024
NAD + (R)-N(6)-dihydrolipoyl-L-lysyl-[protein] <=> NADH + H+ + (R)-N(6)-lipoyl-L-lysyl-[protein]
  15045, rxn48948; Rhea 15045, 15046, 15047, 15048; not balanced as written (CPDFORMERROR)
H2O + (9Z)-octadecenoyl-[ACP] <=> H+ + Oleate + ACP
  15057, rxn48949; Rhea 15057, 15058, 15059, 15060; not balanced as written (CPDFORMERROR)
NAD + H+ + 2 a Fe(II)-siderophore <=> NADH + 2 a Fe(III)-siderophore
  15061, rxn48950; Rhea 15061, 15062, 15063, 15064; not balanced as written (CPDFORMERROR)
3-devinyl-3-(1-hydroxyethyl)chlorophyllide a => H2O + chlorophyllide a
  15069, rxn48951; Rhea 15069, 15070, 15071, 15072
H2O + 3-D-Glucuronosyl-N2,6-disulfo-beta-D-glucosamine <=> Glucuronate + N(2),6-disulfo-D-glucosamine
  15073, rxn48952; dG'0 -0.5 +/- 0.7 kcal/mol (eQuilibrator); Rhea 15073, 15074, 15075, 15076
H2O + N-Acetyl-alpha-D-galactosaminyl-(1,3)-[alpha-L-fucosyl-(1,2)]-D- galactoside <=> alpha-L-Fucosyl-(1->2)-D-galactosyl-R + N-acetyl-D-galactosamine
  15085, rxn48953; Rhea 15085, 15086, 15087, 15088
D-Lactate + Sulfur-Acceptors <=> Pyruvate + 2 H+ + Donor-H2
  15089, rxn48954; Rhea 15089, 15090, 15091, 15092; not balanced as written (CI:2)
Acetyl-CoA + alpha-D-glucosaminyl-[heparan sulfate](n) <=> CoA + H+ + N-acetyl-alpha-D-glucosaminyl-[heparan sulfate](n)
  15125, rxn48955; Rhea 15125, 15126, 15127, 15128; not balanced as written (CPDFORMERROR)
O2 + Limonene + reduced [NADPH--hemoprotein reductase] <=> H2O + H+ + (-)-trans-Isopiperitenol + oxidized [NADPH--hemoprotein reductase]
  15129, rxn48956; Rhea 15129, 15130, 15131, 15132; not balanced as written (CPDFORMERROR)
NAD + Galactitol 1-phosphate <=> NADH + H+ + keto-L-tagatose 6-phosphate
  15137, rxn48957; dG'0 6.4 +/- 0.3 kcal/mol (eQuilibrator); Rhea 15137, 15138, 15139, 15140
H2O + p-Cresol + 4 Oxidized azurin <=> 4 H+ + p-Hydroxybenzaldehyde + 4 Reduced azurin
  15141, rxn48958; Rhea 15141, 15142, 15143, 15144
H2O + a 1-acyl-sn-glycero-3-phosphocholine <=> Carboxylic acid + Glycerophosphocholine
  15177, rxn48959; Rhea 15177, 15178, 15179, 15180
Formate + 2 Fe(III)-[cytochrome c553] <=> CO2 + H+ + 2 Fe(II)-[cytochrome c553]
  15189, rxn48961; Rhea 15189, 15190, 15191, 15192; not balanced as written (CPDFORMERROR)
S-Adenosyl-L-methionine + a 2'-deoxyadenosine in DNA <=> S-Adenosyl-homocysteine + H+ + an N(6)-methyl-2'-deoxyadenosine in DNA
  15197, rxn48962; Rhea 15197, 15198, 15199, 15200; not balanced as written (CPDFORMERROR)
S-Adenosyl-L-methionine + 6-Hydroxymellein <=> S-Adenosyl-homocysteine + H+ + 6-methoxymellein
  15201, rxn48963; Rhea 15201, 15202, 15203, 15204
H2O + a dolichyl diphosphooligosaccharide <=> 2 H+ + Dolichyl phosphate + Oligosaccharide phosphate
  15205, rxn48964; Rhea 15205, 15206, 15207, 15208; not balanced as written (CPDFORMERROR)
NAD + Tartrate <=> NADH + H+ + Dihydroxyfumarate
  15209, rxn48965; dG'0 5.3 +/- 0.8 kcal/mol (openTECR); Rhea 15209, 15210, 15211, 15212
Succinyl-CoA + (R)-N(6)-dihydrolipoyl-L-lysyl-[2-oxoglutarate dehydrogenase complex component E2] <=> CoA + (R)-N(6)-(S(8)-succinyldihydrolipoyl)-L-lysyl-[2-oxoglutarate dehydrogenase complex component E2]
  15213, rxn48966; Rhea 15213, 15214, 15215, 15216; not balanced as written (CPDFORMERROR)
H2O + a CDP-1,2-diacyl-sn-glycerol <=> CMP + 2 H+ + a 1,2-diacyl-sn-glycero-3-phosphate
  15221, rxn48967; Rhea 15221, 15222, 15223, 15224
H2O + NO + Fe(III)-[cytochrome c] <=> 2 H+ + Nitrite + Fe(II)-[cytochrome c]
  15233, rxn48968; Rhea 15233, 15234, 15235, 15236; not balanced as written (CPDFORMERROR)
NADPH + 2 Fe(III)-[cytochrome c2] <=> NADP + H+ + 2 Fe(II)-[cytochrome c2]
  15237, rxn48969; Rhea 15237, 15238, 15239, 15240; not balanced as written (CPDFORMERROR)
O2 + Taxa-4(20),11(12)-dien-5alpha-yl acetate + reduced [NADPH--hemoprotein reductase] <=> H2O + H+ + 5alpha-Acetoxytaxa-4(20),11(12)-dien-10beta-ol + oxidized [NADPH--hemoprotein reductase]
  15241, rxn48970; Rhea 15241, 15242, 15243, 15244; not balanced as written (CPDFORMERROR)
H2O + Diacylglycerides <=> Carboxylic acid + H+ + Glycerol
  15245, rxn48971; Rhea 15245, 15246, 15247, 15248; not balanced as written (MI:C:1/H:3/O:1/R:-2|CI:1)
O2 + 5beta-Cholestane-3alpha,7alpha-diol + reduced [NADPH--hemoprotein reductase] <=> H2O + H+ + 3alpha,7alpha,12alpha-Trihydroxycoprostane + oxidized [NADPH--hemoprotein reductase]
  15261, rxn48972; Rhea 15261, 15262, 15263, 15264; not balanced as written (CPDFORMERROR)
L-xylo-hex-3-ulonolactone <=> L-Ascorbate + H+
  15269, rxn48973; Rhea 15269, 15270, 15271, 15272
Acetyl-CoA + L-lysyl-[alpha-tubulin] <=> CoA + H+ + N(6)-acetyl-L-lysyl-[alpha-tubulin]
  15277, rxn48974; Rhea 15277, 15278, 15279, 15280; not balanced as written (CPDFORMERROR)
UDP-D-galactopyranose + 3-O-(beta-D-xylosyl)-L-seryl-[protein] <=> UDP + H+ + 3-O-(beta-D-galactosyl-(1->4)-beta-D-xylosyl)-L-seryl-[protein]
  15297, rxn48975; Rhea 15297, 15298, 15299, 15300; not balanced as written (CPDFORMERROR)
(2R,3Z)-phycocyanobilin + 4 oxidized [2Fe-2S]-[ferredoxin] <=> 4 H+ + Biliverdin + 4 reduced [2Fe-2S]-[ferredoxin]
  15309, rxn48976; Rhea 15309, 15310, 15311, 15312; not balanced as written (CPDFORMERROR)
O2 + (6aR,11aR)-3,9-Dihydroxypterocarpan + reduced [NADPH--hemoprotein reductase] <=> H2O + H+ + (-)-Glycinol + oxidized [NADPH--hemoprotein reductase]
  15321, rxn48977; Rhea 15321, 15322, 15323, 15324; not balanced as written (CPDFORMERROR)
Glycerol-3-phosphate + an acyl-CoA <=> CoA + 1-Acyl-sn-glycerol 3-phosphate
  15325, rxn48978; Rhea 15325, 15326, 15327, 15328; not balanced as written (MI:C:17/H:33/R:-1)
H2O + phenylglyoxylyl-CoA => CoA + H+ + Benzoylformate
  15337, rxn48979; dG'0 -7.0 +/- 0.4 kcal/mol (eQuilibrator); Rhea 15337, 15338, 15339, 15340
H2O + ATP + Co2+ + hydrogenobyrinate a,c-diamide <=> ADP + Phosphate + 2 H+ + Cob(II)yrinate diamide
  15341, rxn48980; Rhea 15341, 15342, 15343, 15344; not balanced as written (MI:-:1/H:-1|CI:-2)
L-Ascorbate + H+ + Violaxanthin <=> H2O + Antheraxanthin + L-dehydroascorbate
  15353, rxn48981; Rhea 15353, 15354, 15355, 15356
dTDP-6-deoxy-D-allose + 5-O-beta-D-Mycaminosyltylonolide <=> H+ + dTDP + demethyllactenocin
  15357, rxn48982; dG'0 -5.5 +/- 0.7 kcal/mol (eQuilibrator); Rhea 15357, 15358, 15359, 15360
UDP-xylose + 3-O-[(D-ribitylphospho)2-3-N-acetyl-beta-D-galactosaminyl-(1->3)-N-acetyl-beta-D-glucosaminyl-(1->4)-O-6-phospho-alpha-D-mannosyl]-L-seryl-[protein] <=> UDP + H+ + 3-O-[beta-D-xylosyl-(1->4)-(D-ribitylphospho)2-3-N-acetyl-beta-D-galactosaminyl-(1->3)-N-acetyl-beta-D-glucosaminyl-(1->4)-O-6-phospho-alpha-D-mannosyl]-L-seryl-[protein]
  15365, rxn48983; Rhea 15365, 15366, 15367, 15368; not balanced as written (CPDFORMERROR)
(R)-3-Hydroxybutanoyl-CoA + [(3R)-hydroxybutanoate](n) <=> CoA + [(3R)-hydroxybutanoate](n+1)
  15405, rxn48984; Rhea 15405, 15406, 15407, 15408; not balanced as written (CPDFORMERROR)
1-Alkyl-2-arachidonyl-sn-glycero-3-phosphocholine + 1-Alkyl-sn-glycero-3-phosphoethanolamine <=> 1-Alkyl-sn-glycero-3-phosphocholine + 1-Alkyl-2-arachidonyl-sn-glycero-3-phosphoethanolamine
  15409, rxn48985; Rhea 15409, 15410, 15411, 15412
ATP + CoA + Carboxylic acid <=> PPi + AMP + H+ + C26-CoA
  15421, rxn48986; Rhea 15421, 15422, 15423, 15424, 38883, 38884
2 S-Adenosyl-L-methionine + Heme + 2 Reduced flavodoxin <=> S-Adenosyl-homocysteine + L-Methionine + 5'-Deoxyadenosine + Fe+2 + 2 Oxidized flavodoxin + anaerobilin
  15429, rxn48987; Rhea 15429, 15430, 15431, 15432; not balanced as written (CPDFORMERROR)
NADP + CoA + RCHO <=> NADPH + H+ + C26-CoA
  15437, rxn48988; Rhea 15437, 15438, 15439, 15440
3-phosphoadenylylsulfate + alpha-D-glucosaminyl-[heparan sulfate](n) <=> Adenosine 3-5-bisphosphate + H+ + 3-sulfo-alpha-D-glucosaminyl-[heparan sulfate](n)
  15461, rxn48989; Rhea 15461, 15462, 15463, 15464; not balanced as written (CPDFORMERROR)
UDP-N-acetylglucosamine + N(4)-{beta-D-GlcNAc-(1->2)-alpha-D-Man-(1->3)-[beta-D-GlcNAc-(1->2)-alpha-D-Man-(1->6)]-beta-D-Man-(1->4)-beta-D-GlcNAc-(1->4)-beta-D-GlcNAc}-L-asparaginyl-[protein] <=> UDP + H+ + N(4)-{beta-D-GlcNAc-(1->2)-alpha-D-Man-(1->3)-[beta-D-GlcNAc-(1->4)]-[beta-D-GlcNAc-(1->2)-alpha-D-Man-(1->6)]-beta-D-Man-(1->4)-beta-D-GlcNAc-(1->4)-beta-D-GlcNAc}-L-asparaginyl-[protein]
  15509, rxn48990; Rhea 15509, 15510, 15511, 15512; not balanced as written (CPDFORMERROR)
H2O + N(2),6-disulfo-D-glucosamine => Sulfate + H+ + N-Sulfo-D-glucosamine
  15517, rxn48991; Rhea 15517, 15518, 15519, 15520
Myristoyl-CoA + N-terminal glycyl-[protein] <=> CoA + H+ + N-tetradecanoylglycyl-[protein]
  15521, rxn48992; Rhea 15521, 15522, 15523, 15524; not balanced as written (CPDFORMERROR)
H2O + H+ + an N-acyl-L-amino acid <=> L-Amino acid + a carboxylate
  15565, rxn48993; Rhea 15565, 15566, 15567, 15568
15-cis-Phytoene + 4 Sulfur-Acceptors <=> 8 H+ + Lycopene + 4 Donor-H2
  15585, rxn48994; Rhea 15585, 15586, 15587, 15588; not balanced as written (CI:8)
H2O + amicoumacin A 2-phosphate => Phosphate + amicoumacin A
  15593, rxn48995; dG'0 -5.4 +/- 0.4 kcal/mol (eQuilibrator); MetaCyc RXN-20946; Rhea 15593, 15594, 15595, 15596
Fe+3 + Fe(II)-[cytochrome c] <=> Fe+2 + Fe(III)-[cytochrome c]
  15617, rxn48997; Rhea 15617, 15618, 15619, 15620; not balanced as written (CPDFORMERROR)
UDP-D-galactopyranose + an N-acetyl-alpha-D-galactosaminyl derivative <=> UDP + H+ + beta-D-Galactosyl-1,3-N-acetyl-D-galactosaminyl-R
  15621, rxn48998; Rhea 15621, 15622, 15623, 15624
NAD + Co-precorrin-6B <=> NADH + H+ + Cobalt-precorrin 6
  15625, rxn48999; Rhea 15625, 15626, 15627, 15628
O2 + 2 H+ + 2 Reduced adrenodoxin + Steroids <=> H2O + 2 Oxidized adrenodoxin + 11-Beta-Hydroxysteroids1
  15629, rxn49000; Rhea 15629, 15630, 15631, 15632; not balanced as written (CPDFORMERROR)
16 H2O + 16 ATP + N2 + 4 Reduced flavodoxin <=> 16 ADP + 16 Phosphate + 2 NH3 + 18 H+ + H2 + 4 Oxidized flavodoxin
  15645, rxn49001; Rhea 15645, 15646, 15647, 15648; not balanced as written (CPDFORMERROR)
4-Coumaroyl-CoA + an anthocyanidin 3,5-di-O-beta-D-glucoside <=> CoA + an anthocyanidin 3-O-beta-D-glucoside 5-O-beta-D-[(6-O-(E)-4-coumaroyl)glucoside]
  15661, rxn49002; Rhea 15661, 15662, 15663, 15664
D-Glucose + L-lysyl-[protein] <=> H2O + N(6)-(D-fructosyl)-L-lysyl-[protein]
  15665, rxn49003; Rhea 15665, 15666, 15667, 15668; not balanced as written (CPDFORMERROR)
ATP + a 5'-end dephospho-2'-deoxyribonucleoside-DNA <=> ADP + H+ + a 5'-end 5'-monophospho-2'-deoxyribonucleoside-DNA
  15669, rxn49004; Rhea 15669, 15670, 15671, 15672; not balanced as written (CPDFORMERROR)
2 H+ + 2(R)-HPOT + Donor-H2 <=> H2O + 2(R)-HOT + Sulfur-Acceptors
  15693, rxn49005; Rhea 15693, 15694, 15695, 15696; not balanced as written (CI:-2)
O2 + Liquiritigenin + reduced [NADPH--hemoprotein reductase] <=> H2O + 2 H+ + Licodione + oxidized [NADPH--hemoprotein reductase]
  15697, rxn49006; Rhea 15697, 15698, 15699, 15700; not balanced as written (CPDFORMERROR)
H2O + Phenylacetyl-CoA + 2 a ubiquinone <=> phenylglyoxylyl-CoA + 2 a ubiquinol
  15705, rxn49007; Rhea 15705, 15706, 15707, 15708; not balanced as written (CPDFORMERROR)
Acetyl-CoA + a beta-D-galactoside <=> CoA + a 6-acetyl-beta-D-galactoside
  15713, rxn49008; Rhea 15713, 15714, 15715, 15716
H2O + Sulfur-Acceptors + (25R)-3alpha,7alpha,12alpha-trihydroxy-5beta-cholestan-26-oyl-CoA <=> 2 H+ + (24R,25R)-3alpha,7alpha,12alpha,24-Tetrahydroxy-5beta-cholestan-26- oyl-CoA + Donor-H2
  15733, rxn49009; Rhea 15733, 15734, 15735, 15736; not balanced as written (CI:2)
(S)-Mandelate + Sulfur-Acceptors <=> 2 H+ + Benzoylformate + Donor-H2
  15749, rxn49010; Rhea 15749, 15750, 15751, 15752; not balanced as written (CI:2)
GTP + L-Aspartate + IMP <=> Phosphate + GDP + 2 H+ + N(6)-(1,2-dicarboxyethyl)-AMP
  15753, rxn49011; dG'0 -0.7 +/- 0.0 kcal/mol (openTECR); Rhea 15753, 15754, 15755, 15756
H2O + a 1,2-diacyl-sn-glycero-3-phosphocholine <=> Carboxylic acid + a 1-acyl-sn-glycero-3-phosphocholine
  15801, rxn49012; Rhea 15801, 15802, 15803, 15804
Glycine + 2 Sulfur-Acceptors <=> CO2 + 4 H+ + HCN + 2 Donor-H2
  15821, rxn49013; Rhea 15821, 15822, 15823, 15824; not balanced as written (CI:4)
a 16alpha-hydroxysteroid <=> a 16beta-hydroxysteroid
  15829, rxn49014; Rhea 15829, 15830, 15831, 15832
UDP-glucose + 4-O-{[(2R)-1-glycerylphospho](n)-(2R)-1-glycerylphospho}-N-acetyl-beta-D-mannosaminyl-(1->4)-N-acetyl-alpha-D-glucosaminyl undecaprenyl diphosphate <=> UDP + H+ + 4-O-{[(2R)-2-alpha-D-glucosyl-1-glycerylphospho](n)-(2R)-1-glycerylphospho}-N-acetyl-beta-D-mannosaminyl-(1->4)-N-acetyl-alpha-D-glucosaminyl undecaprenyl diphosphate
  15845, rxn49015; Rhea 15845, 15846, 15847, 15848; not balanced as written (CPDFORMERROR)
L-Ascorbate + 2 Fe(III)-[cytochrome c] <=> 2 H+ + L-dehydroascorbate + 2 Fe(II)-[cytochrome c]
  15849, rxn49016; Rhea 15849, 15850, 15851, 15852; not balanced as written (CPDFORMERROR)
O2 + 2 H+ + Tryptamine + Donor-H2 <=> H2O + Sulfur-Acceptors + 4-hydroxytryptamine
  15865, rxn49017; Rhea 15865, 15866, 15867, 15868; not balanced as written (CI:-2)
ATP + L-seryl-[Fas-activated protein] <=> ADP + H+ + O-phospho-L-seryl-[Fas-activated protein]
  15881, rxn49018; Rhea 15881, 15882, 15883, 15884; not balanced as written (CPDFORMERROR)
3-Hydroxycyclohexanone + Sulfur-Acceptors <=> 3 H+ + Dihydroresorcinol + Donor-H2
  15905, rxn49019; Rhea 15905, 15906, 15907, 15908; not balanced as written (CI:2)
NAD + an aldopyranose <=> NADH + H+ + Aldono-1,5-lactone
  15917, rxn49020; Rhea 15917, 15918, 15919, 15920
2 a 1,2-diacyl-3-O-(beta-D-galactosyl)-sn-glycerol <=> CPD-10363 + a 1,2-diacyl-sn-glycerol
  15921, rxn49021; Rhea 15921, 15922, 15923, 15924
NADP + 1-Alcohol <=> NADPH + H+ + an_aldehyde
  15937, rxn49022; Rhea 15937, 15938, 15939, 15940
Aldohexose 6-phosphate + L-lysyl-[protein] <=> H2O + N(6)-(6-O-phospho-D-fructosyl)-L-lysyl-[protein]
  15945, rxn49023; Rhea 15945, 15946, 15947, 15948; not balanced as written (CPDFORMERROR)
H2O + 1-Alkyl-sn-glycero-3-phosphoethanolamine <=> H+ + Aminoethanol + 1-O-alkyl-sn-glycero-3-phosphate
  15965, rxn49024; Rhea 15965, 15966, 15967, 15968
H2O + H+ + N(6)-methyl-AMP <=> IMP + Methanamine
  16001, rxn49025; MetaCyc RXN-21583; Rhea 16001, 16002, 16003, 16004
Malonyl-CoA + an anthocyanidin 3-O-beta-D-glucoside <=> CoA + an anthocyanidin 3-O-(6-O-malonyl-beta-D-glucoside)
  16025, rxn49026; Rhea 16025, 16026, 16027, 16028
alpha-Ribazole + Adenosylcobinamide-GDP <=> 2 H+ + GMP + adenosylcob(III)alamin
  16049, rxn49027; Rhea 16049, 16050, 16051, 16052; not balanced as written (MI:-:1/H:1)
UDP-N-acetylglucosamine + N(4)-{beta-D-GlcNAc-(1->2)-alpha-D-Man-(1->3)-[beta-D-GlcNAc-(1->2)-alpha-D-Man-(1->6)]-beta-D-Man-(1->4)-beta-D-GlcNAc-(1->4)-beta-D-GlcNAc}-L-asparaginyl-[protein] <=> UDP + H+ + N(4)-{beta-D-GlcNAc-(1->2)-[beta-D-GlcNAc-(1->4)]-alpha-D-Man-(1->3)-[beta-D-GlcNAc-(1->2)-alpha-D-Man-(1->6)]-beta-D-Man-(1->4)-beta-D-GlcNAcl-(1->4)-beta-D-GlcNAc}-L-asparaginyl-[protein]
  16057, rxn49028; Rhea 16057, 16058, 16059, 16060; not balanced as written (CPDFORMERROR)
O2 + 2-Oxoglutarate + phytanoyl-CoA => CO2 + Succinate + 2-Hydroxyphytanoyl-CoA
  16065, rxn49029; Rhea 16065, 16066, 16067, 16068
Pyruvate + H+ + 2,2-dialkylglycine <=> CO2 + L-Alanine + Ketone
  16073, rxn49030; Rhea 16073, 16074, 16075, 16076
O2 + (24R)-24-hydroxycholesterol + reduced [NADPH--hemoprotein reductase] <=> H2O + H+ + (24R)-cholest-5-ene-3-beta,7-alpha,24-triol + oxidized [NADPH--hemoprotein reductase]
  16093, rxn49031; Rhea 16093, 16094, 16095, 16096; not balanced as written (CPDFORMERROR)
3-phosphoadenylylsulfate + chondroitin beta-D-glucuronate <=> Adenosine 3-5-bisphosphate + H+ + Chondroitin 4-sulfate
  16101, rxn49032; Rhea 16101, 16102, 16103, 16104; not balanced as written (CPDFORMERROR)
a (3S)-3-hydroxyacyl-CoA <=> H2O + a (2E)-enoyl-CoA
  16105, rxn49033; Rhea 16105, 16106, 16107, 16108
NADP + 2 HCN + 2 cob(II)alamin-[cyanocobalamin reductase] <=> NADPH + H+ + 2 Dicopac + 2 apo-[cyanocobalamin reductase]
  16113, rxn49034; Rhea 16113, 16114, 16115, 16116; not balanced as written (CPDFORMERROR)
O2 + 2 H+ + CMP-N-acetylneuraminate + 2 Fe(II)-[cytochrome b5] <=> H2O + CMP-NeuNGc + 2 Fe(III)-[cytochrome b5]
  16145, rxn49035; Rhea 16145, 16146, 16147, 16148; not balanced as written (CPDFORMERROR)
H2O + O2 + an aliphatic amine <=> NH3 + H2O2 + an_aldehyde
  16153, rxn49036; Rhea 16153, 16154, 16155, 16156
NADPH + 2 Fe(III)-[leghemoglobin] <=> NADP + H+ + 2 Fe(II)-[leghemoglobin]
  16157, rxn49037; Rhea 16157, 16158, 16159, 16160; not balanced as written (CPDFORMERROR)
NADH + 2 Fe(III)-[leghemoglobin] <=> NAD + H+ + 2 Fe(II)-[leghemoglobin]
  16161, rxn49038; Rhea 16161, 16162, 16163, 16164; not balanced as written (CPDFORMERROR)
H2O + NAD + retinal => NADH + 2 H+ + retinoate
  16177, rxn49039; dG'0 -8.6 +/- 0.4 kcal/mol (eQuilibrator); Rhea 16177, 16178, 16179, 16180
H2O + NAD + an_aldehyde <=> NADH + H+ + a carboxylate
  16185, rxn49040; Rhea 16185, 16186, 16187, 16188
H2O + N(6)-(6-O-phospho-D-fructosyl)-L-lysyl-[protein] <=> Phosphate + N(6)-(D-fructosyl)-L-lysyl-[protein]
  16205, rxn49041; Rhea 16205, 16206, 16207, 16208; not balanced as written (CPDFORMERROR)
UDP-N-acetylglucosamine + 3-O-{[(1->4)-beta-D-GlcA-(1->4)-alpha-D-GlcNAc](n)-(1->4)-beta-D-GlcA-(1->3)-beta-D-Gal-(1->3)-beta-D-Gal-(1->4)-beta-D-Xyl}-L-seryl-[protein] <=> UDP + H+ + 3-O-{alpha-D-GlcNAc-[(1->4)-beta-D-GlcA-(1->4)-alpha-D-GlcNAc](n)-(1->4)-beta-D-GlcA-(1->3)-beta-D-Gal-(1->3)-beta-D-Gal-(1->4)-beta-D-Xyl}-L-seryl-[protein]
  16213, rxn49042; Rhea 16213, 16214, 16215, 16216; not balanced as written (CPDFORMERROR)
UDP-N-acetylglucosamine + 3-O-(beta-D-GlcA-(1->3)-beta-D-Gal-(1->3)-beta-D-Gal-(1->4)-beta-D-Xyl)-L-seryl-[protein] <=> UDP + H+ + 3-O-(alpha-D-GlcNAc-(1->4)-beta-D-GlcA-(1->3)-beta-D-Gal-(1->3)-beta-D-Gal-(1->4)-beta-D-Xyl)-L-seryl-[protein]
  16221, rxn49043; Rhea 16221, 16222, 16223, 16224; not balanced as written (CPDFORMERROR)
CTP + H+ + a 1,2-diacyl-sn-glycero-3-phosphate <=> PPi + a CDP-1,2-diacyl-sn-glycerol
  16229, rxn49044; Rhea 16229, 16230, 16231, 16232
[protein]-peptidylproline (omega=180) <=> [protein]-peptidylproline (omega=0)
  16237, rxn49045; Rhea 16237, 16238, 16239, 16240; not balanced as written (CPDFORMERROR)
1-Alkenylglycerophosphoethanolamine + an acyl-CoA <=> CoA + 1-O-(1Z-alkenyl)-2-acyl-sn-glycero-3-phosphoethanolamine
  16245, rxn49046; Rhea 16245, 16246, 16247, 16248
Succinyl-CoA + L-lysyl-[protein] <=> CoA + H+ + N(6)-succinyl-L-lysyl-[protein]
  16261, rxn49047; Rhea 16261, 16262, 16263, 16264; not balanced as written (CPDFORMERROR)
O2 + p-Coumaroyl quinic acid + reduced [NADPH--hemoprotein reductase] <=> H2O + H+ + Neochlorogenate + oxidized [NADPH--hemoprotein reductase]
  16265, rxn49048; Rhea 16265, 16266, 16267, 16268; not balanced as written (CPDFORMERROR)
2 NADP + Aniline + p-Amino-N,N-dimethylaniline <=> 2 NADPH + 2 H+ + 4-(dimethylamino)azobenzene
  16269, rxn49049; Rhea 16269, 16270, 16271, 16272
CDPcholine + an N-acylsphing-4-enine <=> CMP + H+ + Sphingomyelin
  16273, rxn49050; Rhea 16273, 16274, 16275, 16276
NAD + Ephedrine <=> NADH + 2 H+ + (R)-2-methylimino-1-phenylpropan-1-ol
  16289, rxn49051; Rhea 16289, 16290, 16291, 16292
NAD + (S)-indan-1-ol <=> NADH + H+ + Indanone
  16317, rxn49052; dG'0 2.2 +/- 0.4 kcal/mol (eQuilibrator); Rhea 16317, 16318, 16319, 16320
NADP + (S)-indan-1-ol <=> NADPH + H+ + Indanone
  16321, rxn49053; dG'0 2.2 +/- 0.4 kcal/mol (eQuilibrator); Rhea 16321, 16322, 16323, 16324
O2 + Linolenate => 2(R)-HPOT
  16329, rxn49054; Rhea 16329, 16330, 16331, 16332
2'-(5''-triphosphoribosyl)-3'-dephospho-CoA + apo-[citrate lyase ACP] <=> PPi + holo-[citrate lyase ACP]
  16333, rxn49055; Rhea 16333, 16334, 16335, 16336; not balanced as written (CPDFORMERROR)
O2 + a 3'-unsubstituted flavone + reduced [NADPH--hemoprotein reductase] <=> H2O + H+ + 3prime-Hydroxy-Flavones + oxidized [NADPH--hemoprotein reductase]
  16337, rxn49056; Rhea 16337, 16338, 16339, 16340; not balanced as written (CPDFORMERROR)
2 H+ + Chlorate + Donor-H2 <=> H2O + Chlorite + Sulfur-Acceptors
  16349, rxn49057; Rhea 16349, 16350, 16351, 16352; not balanced as written (CI:-1)
Succinate + Sulfur-Acceptors <=> 2 H+ + Fumarate + Donor-H2
  16357, rxn49058; Rhea 16357, 16358, 16359, 16360; not balanced as written (CI:2)
(3Z)-Phytochromobilin + 2 oxidized [2Fe-2S]-[ferredoxin] <=> 2 H+ + Biliverdin + 2 reduced [2Fe-2S]-[ferredoxin]
  16377, rxn49059; Rhea 16377, 16378, 16379, 16380; not balanced as written (CPDFORMERROR)
2 D-glucose-1-phosphates <=> D-Glucose + D-glucose 1,6-bisphosphate
  16397, rxn49060; Rhea 16397, 16398, 16399, 16400
(R)-N(6)-lipoyl-L-lysyl-[glycine-cleavage complex H protein] + L-lysyl-[lipoyl-carrier protein] <=> L-lysyl-[glycine-cleavage complex H protein] + (R)-N(6)-lipoyl-L-lysyl-[lipoyl-carrier protein]
  16413, rxn49061; Rhea 16413, 16414, 16415, 16416; not balanced as written (CPDFORMERROR)
H2O + an_aldehyde + 2 oxidized [2Fe-2S]-[ferredoxin] <=> 3 H+ + a carboxylate + 2 reduced [2Fe-2S]-[ferredoxin]
  16421, rxn49062; Rhea 16421, 16422, 16423, 16424; not balanced as written (CPDFORMERROR)
GSH + RX <=> H+ + R-S-Glutathione + Sulfur-Acceptors
  16437, rxn49063; Rhea 16437, 16438, 16439, 16440; not balanced as written (CI:1)
H2O + L-glutaminyl-[protein] <=> NH3 + L-glutamyl-[protein]
  16441, rxn49064; Rhea 16441, 16442, 16443, 16444; not balanced as written (CPDFORMERROR)
D-Lactate + 2 Fe(III)-[cytochrome c553] <=> Pyruvate + 2 H+ + 2 Fe(II)-[cytochrome c553]
  16465, rxn49066; Rhea 16465, 16466, 16467, 16468; not balanced as written (CPDFORMERROR)
NAD + Alprostadil <=> NADH + H+ + (13E)-11alpha-Hydroxy-9,15-dioxoprost-13-enoate
  16477, rxn49067; dG'0 0.3 +/- 1.4 kcal/mol (openTECR); MetaCyc RXN-22266; Rhea 16477, 16478, 16479, 16480
H2O + ATP + PRPP + 4-Imidazoleacetate => ADP + Phosphate + PPi + 1-(5-phosphoribosyl)imidazole-4-acetate
  16485, rxn49068; dG'0 -13.6 +/- 0.7 kcal/mol (eQuilibrator); Rhea 16485, 16486, 16487, 16488; not balanced as written (MI:-:3/H:-2|CI:-2)
H2O + (R)-Prunasin <=> D-Glucose + MANDELONITRILE
  16489, rxn49069; dG'0 -2.7 +/- 0.5 kcal/mol (eQuilibrator); Rhea 16489, 16490, 16491, 16492
H2O + Glycerol 1,2-cyclic phosphate => H+ + Glycerol-1-phosphate
  16493, rxn49070; Rhea 16493, 16494, 16495, 16496
S-Adenosyl-L-methionine + adenosine(1618) in 23S rRNA <=> S-Adenosyl-homocysteine + H+ + N(6)-methyladenosine(1618) in 23S rRNA
  16497, rxn49071; Rhea 16497, 16498, 16499, 16500; not balanced as written (CPDFORMERROR)
NAD + H+ + 2 reduced [2Fe-2S]-[ferredoxin] <=> NADH + 2 oxidized [2Fe-2S]-[ferredoxin]
  16521, rxn49072; Rhea 16521, 16522, 16523, 16524; not balanced as written (CPDFORMERROR)
UDP-N-acetylglucosamine + L-asparaginyl-[protein] <=> UDP + H+ + N(4)-(N-acetyl-beta-D-glucosaminyl)-L-asparaginyl-[protein]
  16533, rxn49073; Rhea 16533, 16534, 16535, 16536; not balanced as written (CPDFORMERROR)
ribose-5-phosphate + L-lysyl-[protein] <=> H2O + N(6)-(5-O-phospho-D-ribulosyl)-L-lysyl-[protein]
  16553, rxn49074; Rhea 16553, 16554, 16555, 16556; not balanced as written (CPDFORMERROR)
H+ + 2-amino-3-carboxymuconate 6-semialdehyde => CO2 + 2-Aminomuconate semialdehyde
  16557, rxn49075; Rhea 16557, 16558, 16559, 16560
O2 + 2-Oxoglutarate + L-lysyl-[collagen] <=> CO2 + Succinate + (5R)-5-hydroxy-L-lysyl-[collagen]
  16569, rxn49076; Rhea 16569, 16570, 16571, 16572; not balanced as written (CPDFORMERROR)
H2O2 + 2 H+ + 2 Fe(II)-[cytochrome c] <=> 2 H2O + 2 Fe(III)-[cytochrome c]
  16581, rxn49077; Rhea 16581, 16582, 16583, 16584; not balanced as written (CPDFORMERROR)
2 S-Adenosyl-L-methionine + 4 H+ + 2 oxidized [2Fe-2S]-[ferredoxin] + [[Fe-S] cluster scaffold protein carrying a second [4Fe-4S](2+) cluster] + N(6)-octanoyl-L-lysyl-[protein] <=> 2 L-Methionine + 2 H2S + 2 5'-Deoxyadenosine + 4 Fe+3 + 2 reduced [2Fe-2S]-[ferredoxin] + (R)-N(6)-dihydrolipoyl-L-lysyl-[protein] + [[Fe-S] cluster scaffold protein]
  16585, rxn49078; Rhea 16585, 16586, 16587, 16588; not balanced as written (CPDFORMERROR)
Sucrose + Sulfur-Acceptors <=> 2 H+ + 3-Ketosucrose + Donor-H2
  16589, rxn49079; Rhea 16589, 16590, 16591, 16592; not balanced as written (CI:2)
Acetyl-CoA + Aralkylamine <=> CoA + H+ + N-Acetylaralkylamine
  16613, rxn49080; Rhea 16613, 16614, 16615, 16616
Base Q + guanosine(34) in tRNA <=> Guanine + queuosine(34) in tRNA
  16633, rxn49081; Rhea 16633, 16634, 16635, 16636; not balanced as written (CPDFORMERROR)
H2O + a long-chain fatty acyl ethyl ester <=> Carboxylic acid + Ethanol
  16641, rxn49082; Rhea 16641, 16642, 16643, 16644
O2 + (S)-N-Methylcoclaurine + reduced [NADPH--hemoprotein reductase] <=> H2O + H+ + (S)-3'-Hydroxy-N-methylcoclaurine + oxidized [NADPH--hemoprotein reductase]
  16649, rxn49083; Rhea 16649, 16650, 16651, 16652; not balanced as written (CPDFORMERROR)
H2O + Hepoxilin A3 <=> (5Z,9E,14Z)-(8xi,11xi,12S)-8,11,12-trihydroxyicosa-5,9,14-trienoate
  16665, rxn49084; dG'0 3.8 +/- 0.7 kcal/mol (eQuilibrator); Rhea 16665, 16666, 16667, 16668
Palmitoyl-CoA + di-trans,poly-cis-dolichol <=> CoA + dolichyl hexadecanoate
  16685, rxn49085; Rhea 16685, 16686, 16687, 16688; not balanced as written (CPDFORMERROR)
H2O + Quinaldate + Sulfur-Acceptors <=> 2 H+ + Kynurenate + Donor-H2
  16697, rxn49086; Rhea 16697, 16698, 16699, 16700; not balanced as written (CI:2)
2 H+ + 5,10-Methylenetetrahydromethanopterin + oxidized coenzyme F420-(gamma-L-Glu)(n) <=> 5,10-Methenyltetrahydromethanopterin + reduced coenzyme F420-(gamma-L-Glu)(n)
  16721, rxn49087; Rhea 16721, 16722, 16723, 16724; not balanced as written (CPDFORMERROR)
H2O + a phosphatidylglycerol phosphate <=> Phosphate + a phosphatidylglycerol
  16725, rxn49088; Rhea 16725, 16726, 16727, 16728
a 2-acylglycerol + an acyl-CoA <=> CoA + a 1,2-diacylglycerol
  16741, rxn49089; Rhea 16741, 16742, 16743, 16744
O2 + 2 H+ + Vitamin K1 + Donor-H2 <=> H2O + Vitamin K1 oxide + Sulfur-Acceptors
  16745, rxn49090; Rhea 16745, 16746, 16747, 16748; not balanced as written (CI:-2)
NADPH + O2 + H+ + Mg-13(1)-oxoprotoporphyrin 13-monomethyl ester <=> 2 H2O + NADP + 3,8-divinyl protochlorophyllide a
  16753, rxn49091; Rhea 16753, 16754, 16755, 16756
GM2 + UDP-D-galactopyranose <=> UDP + H+ + GM1
  16773, rxn49092; Rhea 16773, 16774, 16775, 16776